MNXR110370: R06584

Reaction: 5-Hydroxyferuloyl-CoA (MNXM1369071) = (E)-feruloyl-CoA (MNXM1369395)
Not balanced or not checked.
Compounds:
- 5-Hydroxyferuloyl-CoA (MNXM1369071; keggC:C12203), C31H44N7O20P3S, charge 0, SMILES COC1=C(O)C(O)=CC(/C=C/C(=O)SCCNC(=O)CCNC(=O)[C@H](O)C(C)(C)COP(=O)(O)OP(=O)(O)OC[C@H]2O[C@@H](N3C=NC4=C3N=CN=C4N)[C@H](O)[C@@H]2OP(=O)(O)O)=C1
- (E)-feruloyl-CoA (MNXM1369395; chebi:87305), C31H40N7O19P3S, charge -4, SMILES COC1=CC(/C=C/C(=O)SCCNC(=O)CCNC(=O)[C@H](O)C(C)(C)COP(=O)([O-])OP(=O)([O-])OC[C@H]2O[C@@H](N3C=NC4=C3N=CN=C4N)[C@H](O)[C@@H]2OP(=O)([O-])[O-])=CC=C1O

The same reaction in each source database:
- KEGG R06584: Feruloyl-CoA <=> 5-Hydroxyferuloyl-CoA
- ModelSEED rxn04438 (R06584): Feruloyl-CoA = 5-Hydroxyferuloyl-CoA
